Organism: Homo sapiens
Location: Cell membrane; Multi-pass membrane protein; Cell junction; tight junction
General function: Involved in structural molecule activity
Specific function: Plays a major role in tight junction-specific obliteration of the intercellular space, through calcium- independent cell-adhesion activity
Domains: PMP22_Claudin (PF00822)

Associated metabolites
Calcium

Gene Ontology
Component: cell part; membrane; membrane part; plasma membrane part; cell junction; cell-cell junction; occluding junction; tight junction
Function: structural molecule activity

References
PMID 15489334, PMID 18187866

Protein: Claudin-10 (gene CLDN10, UniProt P78369, HMDBP07594, locus 13q31-q34); also called OSP-like protein